# bZIP transcription factor 1/2/11/44/53
KEGG ortholog K25786
Symbol: BZIP1S

Functional classification:
KEGG Orthology (KO) > Brite Hierarchies > Protein families: genetic information processing > Transcription factors
Transcription factors > Eukaryotic type > Basic leucine zipper (bZIP) > Plant bZIP factors

Genes in model organisms:
Arabidopsis thaliana (thale cress): bZIP44, bZIP2, BZIP53, GBF6, bZIP1
Oryza sativa japonica (Japanese rice): 4328205, 4337699, 4346672, OsOBF1

References:
Satoh R et al. A novel subgroup of bZIP proteins functions as transcriptional activators in hypoosmolarity-responsive expression of the ProDH gene in Arabidopsis. Plant Cell Physiol 45:309-17 (2004) PMID:15047879
